Automatic matches of the figure's words to Homo sapiens gene names (unchecked): ULK1, ULK2, ATG13, ATG14, ATG7, ATG3, STX17, ATG5, SNAP29, VAMP8, IL16, HMGB1, STX3, STX4, SNAP23, RUBCN, UVRAG, SEC22B

Caption: Classic autophagy compared with related trafficking pathways. (A) Classic autophagy: Diverse stimuli elicit the hierarchical recruitment and activity of multiple ATGs (yellow) and other regulatory proteins (blue) to construct the double membrane autophagosome. The lipidation of LC3 (LC3-II) is crucial for the capture of autophagic cargo and to stabilize of the inner autophagosomal membrane. The autophagosome subsequently fuses with the lysosome in a STX17-dependent manner, resulting in degradation of the vesicle contents by lysosomal enzymes. (B) Secretory autophagy: ATGs mediate the unconventional secretion of multiple proteins (e.g., Acb1 in yeast, and IL-1β, IL-18, and HMGB1 in mammalian cells) that lack an N-terminal signal sequence. These targets are postulated to be released via several putative mechanisms. First, the ATG conjugation machinery promotes the formation of an LC3+ autophagosome-like intermediate, and the contents enwrapped within the inner membrane of autophagosome are released extracellularly instead of degraded in lysosomes. Second, targets of secretory autophagy, such as IL-1β, are translocated into the intramembrane space of an LC3+ double membrane vesicular intermediate that fuses directly with the plasma membrane or fuses with a MVB intermediate that is secreted. Last, although formal experimental evidence is lacking, secretory autophagy may involve an MVB/amphisome intermediate and the exocytic release of small extracellular microvesicles. Regardless of the exact pathway, recent work indicates that secretory autophagy proceeds through a dedicated SNARE machinery, which diverts secreted targets away from the lysosome and toward the plasma membrane (PM). (C) LAP: the phagocytosis of pathogens and other prey in certain cell types (e.g., macrophages and dendritic cells) recruits UVRAG and Rubicon (RUBCN), thereby activating the Beclin-1–VPS34 complex to generate phosphatidylinositol 3-phosphate and NOX2, an NADPH oxidase that generates ROS inside the phagosome. This subsequently triggers the recruitment and activation of the ATG conjugation machinery, which mediates LC3-II at the single membrane phagosome. LC3-II expedites fusion to lysosomes and degradation of the offending pathogen.
Paper: Beyond self-eating: The control of nonautophagic functions and signaling pathways by autophagy-related proteins. Ken Cadwell, et al. J Cell Biol. 2018 Mar 5;217(3):813-822. PMC5839790, F1
Pathway figure: Classic autophagy compared with related trafficking pathways
